Reaction: an omega-(methylsulfanyl)-(E)-alkanal oxime (MNXM491482) + [Reduced NADPH---hemoprotein reductase] (MNXM728239) + O2 (MNXM735438) = [Oxidized NADPH---hemoprotein reductase] (MNXM729103) + 1-aci-nitro-omega-(methylthio)alkane (MNXM730917) + H2O (WATER)
Not balanced or not checked.

The same reaction in each source database:
- KEGG: omega-(Methylthio)-(E)-alkanal oxime + [Reduced NADPH---hemoprotein reductase] + Oxygen <=> 1-aci-Nitro-omega-(methylthio)alkane + [Oxidized NADPH---hemoprotein reductase] + H2O

Names: (methylsulfanyl)alkanaldoxime N-monooxygenase
EC numbers: 1.14.14.43 ((methylsulfanyl)alkanaldoxime N-monooxygenase)
Source identifiers: KEGG R11651
MetaNetX MNXR163412
